(2S,4S)-hypoglycin A (Homo sapiens): relations recorded in HumanCyc
Pathway Commons derived these pairs by rule from the database's reactions. Any PMIDs belong to those reactions, and may not test the pair.

(2S,4S)-hypoglycin A is used to produce L-cysteinylglycine zwitterion; hypoglycin B.
(2S,4S)-hypoglycin A reacts with glutathionate(1-).